KIF2C: innate immunity interactions
Curated in InnateDB. Organism: Homo sapiens.

- APP interacts with KIF2C (physical association). protein array, PMID 21832049
- EGR1 interacts with KIF2C (physical association; KIF2C dna). chromatin immunoprecipitation assay, monocyte, peripheral blood, PMID 19374776